Curated chemical-gene interactions, Comparative Toxicogenomics Database
Organism: Homo sapiens

The compound affects the expression of protein:
- CRP, IL6R (PMID 16690736)

Interactions in context:
- [Eicosapentaenoic Acid co-treated with Docosahexaenoic Acids co-treated with Oleic Acid co-treated with Folic Acid co-treated with the compound co-treated with Vitamin E] results in decreased expression of APOB protein (PMID 17237316)
- [Eicosapentaenoic Acid co-treated with Docosahexaenoic Acids co-treated with Oleic Acid co-treated with Folic Acid co-treated with the compound co-treated with Vitamin E] results in decreased expression of CRP protein (PMID 17237316)
- [Folic Acid co-treated with Riboflavin co-treated with the compound co-treated with Vitamin B 12] results in decreased expression of CRP protein (PMID 16517955)
- [Vitamin E co-treated with Ascorbic Acid co-treated with Folic Acid co-treated with Riboflavin co-treated with the compound co-treated with Vitamin B 12] results in decreased expression of CRP protein (PMID 16517955)
- [Isoniazid co-treated with the compound] results in increased expression of CYP7A1 mRNA (PMID 32673658)
- [the compound co-treated with Vitamin B 12 co-treated with Folic Acid] inhibits the reaction [[Air Pollutants results in increased abundance of Particulate Matter] which results in increased expression of DDIT3 protein] (PMID 37263574)
- the compound inhibits the reaction [Benzo(a)pyrene results in decreased expression of EN1 mRNA] (PMID 27901495)
- [the compound co-treated with Vitamin B 12 co-treated with Folic Acid] inhibits the reaction [[Air Pollutants results in increased abundance of Particulate Matter] which results in increased expression of HAVCR1 protein] (PMID 37263574)
- [the compound co-treated with Vitamin B 12 co-treated with Folic Acid] inhibits the reaction [[Air Pollutants results in increased abundance of Particulate Matter] which results in decreased expression of HMOX1 protein] (PMID 37263574)
- [the compound co-treated with Vitamin B 12 co-treated with Folic Acid] inhibits the reaction [[Air Pollutants results in increased abundance of Particulate Matter] which results in increased expression of HSPA5 protein] (PMID 37263574)
- the compound inhibits the reaction [Benzo(a)pyrene results in increased expression of LPAR2 mRNA] (PMID 27901495)
- [the compound co-treated with Vitamin B 12 co-treated with Folic Acid] inhibits the reaction [[Air Pollutants results in increased abundance of Particulate Matter] which results in increased expression of NCF1 protein] (PMID 37263574)
- [the compound co-treated with Vitamin B 12 co-treated with Folic Acid] inhibits the reaction [[Air Pollutants results in increased abundance of Particulate Matter] which results in decreased expression of NFE2L2 protein] (PMID 37263574)
- [the compound co-treated with Vitamin B 12 co-treated with Folic Acid] inhibits the reaction [[Air Pollutants results in increased abundance of Particulate Matter] which results in decreased expression of NQO1 protein] (PMID 37263574)
- [Isoniazid co-treated with the compound] results in decreased expression of NR0B2 mRNA (PMID 32673658)
- [Isoniazid co-treated with the compound] results in decreased expression of NR1H4 mRNA (PMID 32673658)

Effects on cell and tissue processes:
- [Folic Acid co-treated with the compound co-treated with Vitamin B 12] inhibits the reaction [Particulate Matter results in decreased DNA methylation on cytosine within a CG sequence], in T-Lymphocytes, Helper-Inducer (PMID 28289216)
- [Folic Acid co-treated with the compound co-treated with Vitamin B 12] inhibits the reaction [[Particulate Matter results in increased DNA methylation on cytosine within a CG sequence] which results in decreased methylation of CSNK1G2 gene], in T-Lymphocytes, Helper-Inducer (PMID 28289216)
- [Folic Acid co-treated with the compound co-treated with Vitamin B 12] inhibits the reaction [[Particulate Matter results in increased DNA methylation on cytosine within a CG sequence] which results in decreased methylation of NDUFS7 promoter], in T-Lymphocytes, Helper-Inducer (PMID 28289216)
- [Folic Acid co-treated with the compound co-treated with Vitamin B 12] inhibits the reaction [[Particulate Matter results in increased DNA methylation on cytosine within a CG sequence] which results in decreased methylation of SATB2 gene], in T-Lymphocytes, Helper-Inducer (PMID 28289216)
- [Folic Acid co-treated with the compound co-treated with Vitamin B 12] inhibits the reaction [[Particulate Matter results in increased DNA methylation on cytosine within a CG sequence] which results in increased methylation of CPO promoter], in T-Lymphocytes, Helper-Inducer (PMID 28289216)
- [Folic Acid co-treated with the compound co-treated with Vitamin B 12] inhibits the reaction [[Particulate Matter results in increased DNA methylation on cytosine within a CG sequence] which results in increased methylation of DAXX gene], in T-Lymphocytes, Helper-Inducer (PMID 28289216)
- [Folic Acid co-treated with the compound co-treated with Vitamin B 12] inhibits the reaction [[Particulate Matter results in increased DNA methylation on cytosine within a CG sequence] which results in increased methylation of GLI2 gene], in T-Lymphocytes, Helper-Inducer (PMID 28289216)
- [Folic Acid co-treated with the compound co-treated with Vitamin B 12] inhibits the reaction [[Particulate Matter results in increased DNA methylation on cytosine within a CG sequence] which results in increased methylation of ZNF396 gene], in T-Lymphocytes, Helper-Inducer (PMID 28289216)
- the compound inhibits the reaction [Benzo(a)pyrene affects DNA methylation on cytosine within a CG sequence], in Lung, Epithelial Cells, Cell Line (PMID 27901495)
- the compound affects mitochondrial DNA metabolic process, in T-Lymphocytes (PMID 28289216)
- [Folic Acid co-treated with the compound co-treated with Vitamin B 12] inhibits the reaction [Particulate Matter results in decreased mitochondrial genome maintenance], in T-Lymphocytes, Helper-Inducer (PMID 28289216)
- [the compound co-treated with Vitamin B 12 co-treated with Folic Acid] inhibits the reaction [[Air Pollutants results in increased abundance of Particulate Matter] which results in increased negative regulation of nitric oxide biosynthetic process], in Kidney, Kidney Tubules, Proximal, Cell Line (PMID 37263574)
- [the compound co-treated with Vitamin B 12 co-treated with Folic Acid] inhibits the reaction [[Air Pollutants results in increased abundance of Particulate Matter] which results in increased positive regulation of reactive oxygen species biosynthetic process], in Kidney, Kidney Tubules, Proximal, Cell Line (PMID 37263574)
- the compound affects the reaction [Particulate Matter affects regulation of heart rate], in Heart (PMID 18378616)

Compound: Vitamin B 6 (MeSH D025101)
